Organism: Homo sapiens

Regulation collected from pathway and interaction resources:
1. MAP3K14 (Mitogen-activated protein kinase kinase kinase 14) acts on [this gene product] [PhosphoPoint, SPIKE; PMID 17145710]
2. AR (Androgen receptor) regulates transcription of [this gene product] [HTRIdb; PMID 20610535]
3. FOXP3 (Forkhead box protein P3) regulates transcription of [this gene product] [HTRIdb; PMID 20554955]
4. Binding partners, no direction known: COPS6 [HPRD, Lit-BM-17, SPIKE; PMID 16169070, 21145461]

Intercellular roles and location: intracellular

Target: RPL15
Identifier: P61313
Protein name: Large ribosomal subunit protein eL15